Cinchonidinone (cpd17156) in ModelSEED biochemistry

formula C19H21N2O, charge 1; SMILES C=C[C@H]1C[NH+]2CCC1C[C@H]2C(=O)c1ccnc2ccccc12; InChIKey AEFOLTVWSRMXMW-VNSJNIRKSA-O

Synonyms: (8alpha)-Cinchonan-9-one

KEGG C16846; MetaCyc CPD-9833

Formed in:
- Corynantheal <=> 3 H+ + Cinchonidinone (rxn15747)
Consumed in:
- Cinchonidinone <=> Cinchoninone (rxn13997)
- NADPH + 2 H+ + Cinchonidinone <=> NADP + Cinchonidine (rxn14016)
- NADPH + 3 H+ + H2 + 4 Cinchonidinone => NADP + Cinchonine + Cinchonidine (rxn28446)